Pathway figure: ‘Two endocytic routes and two outputs model’ in the Wnt signalling pathways
Paper: The Dickkopf1‐cytoskeleton‐associated protein 4 axis creates a novel signalling pathway and may represent a molecular target for cancer therapy. Akira Kikuchi, et al. Br J Pharmacol. 2017 Dec;174(24):4651-4665. PMC5727324, F1
Automatic matches of the figure's words to Homo sapiens gene names (unchecked): WNT3A, LRP6, WNT5A, DKK1, ROR2, CAV1, APC, CTNNB1, TCF4

Caption: ‘Two endocytic routes and two outputs model’ in the Wnt signalling pathways. See details in the text. AP‐2, adaptor protein complex 2; Cav‐1, caveolin‐1; Fz, frizzled; Ror2, receptor tyrosine kinase‐like orphan receptor 2; Dvl, dishevelled; GSK‐3, glycogen synthase kinase 3.
